Target: SNX33
Organism: Homo sapiens
Identifier: Q8WV41
Protein name: Sorting nexin-33

Regulation collected from pathway and interaction resources:
- AR (Androgen receptor) regulates transcription of SNX33 [HTRIdb; PMID 20610535]
- FOXP3 (Forkhead box protein P3) regulates transcription of SNX33 [HTRIdb; PMID 20554955]
- HIF1A (Hypoxia-inducible factor 1-alpha) regulates transcription of SNX33 [HTRIdb; PMID 19828020]
- Binding partners, no direction known: ADAM15 [DOMINO, HINT, HPRD, HuRI, IntAct, Lit-BM-17, SPIKE; PMID 16374509, 25825872]; DNM1 [HINT, IntAct; PMID 18353773, 33961781]; DNM2 [HINT, IntAct; PMID 18353773, 33961781]; FASLG [HINT, InnateDB, IntAct, Lit-BM-17, SPIKE; PMID 19807924, 33961781, 24291222, 26186194]; NAA10 [HuRI, IntAct; PMID 32296183]; NAF1 [HINT, HuRI, IntAct; PMID 26496610, 32296183]; YWHAG [HINT, IntAct; PMID 33961781, 32814053]

Intercellular roles and location: intracellular
NetPath pathways: Epidermal growth factor receptor (EGFR)